MNXR135002: O-Phosphoryl-Ethanolamine transport in via proton symport

Reaction: PMF [side 1] + phosphoethanolamine [side 1] = PMF [side 2] + phosphoethanolamine [side 2]
Mass and charge balanced. Transport between compartments.
Compounds:
- PMF (MNXM01; mnx:PMF), H, charge 1, SMILES [H+]
- phosphoethanolamine (MNXM187; chebi:58190), C2H7NO4P, charge -1, SMILES [NH3+]CCOP(=O)([O-])[O-]

The same reaction in each source database:
- ModelSEED rxn05716 (O-Phosphoryl-Ethanolamine transport in via proton symport): H+ [outside] + Phosphoethanolamine [outside] = H+ [inside] + Phosphoethanolamine [inside]
